Curated chemical-gene interactions, Comparative Toxicogenomics Database
Organism: Rattus norvegicus

The compound results in increased expression of protein:
- Agt (PMID 19452295)

The compound results in increased activity of protein:
- Casp3 (PMID 19452295)

Interactions in context:
- Telmisartan inhibits the reaction [the compound results in increased expression of AGT protein] (PMID 19452295)
- Telmisartan inhibits the reaction [the compound results in increased activity of CASP3 protein] (PMID 19452295)

Effects on cell and tissue processes:
- the compound results in increased apoptotic process, in Kidney Tubules (PMID 19452295)
- Telmisartan inhibits the reaction [the compound results in increased apoptotic process], in Kidney Tubules (PMID 19452295)
- Bosentan inhibits the reaction [the compound results in decreased glomerular filtration], in Kidney (PMID 7644626)
- the compound affects glomerular filtration, in Kidney (PMID 1450815)
- the compound results in decreased glomerular filtration, in Kidney (PMID 7644626)
- the compound results in increased positive regulation of urine volume, in Kidney (PMID 1450815)

Compound: Diatrizoate (MeSH D003973)
